flumazenil
Type: chemical
Organism: Homo sapiens
Identifier: CHEBI:5103

Targets:
flumazenil (chemical) up-regulates the activity of GABA-A (a4-b1-g2) receptor (complex) by chemical activation. PMID 18790874
flumazenil (chemical) up-regulates the activity of GABA-A (a6-b1-g2) receptor (complex) by chemical activation. PMID 18790874